Pathway figure: Paradoxical Features Empower Biogenic Silver Nanoparticles
Paper: Paradoxical Features Empower Biogenic Silver Nanoparticles. Jackeline Pereira, et al. Molecules. 2025 Nov;30(21). PMC12608024, F3

Caption: Different toxicity pathways of AgNPs
